Putative core betalain biosynthetic pathway in plants
Characterisation of betalain biosynthesis in Parakeelya flowers identifies the key biosynthetic gene DOD as belonging to an expanded LigB gene family that is conserved in betalain-producing species. Hsiao-Hang Chung, et al. Front Plant Sci. 2015;6:499. PMC4493658, F1

Putative core betalain biosynthetic pathway in plants. S, spontaneous reaction; the primary enzymatic reactions are tyrosine hydroxylating activity (TyH), the enzyme for which has not been unequivocally determined; CYP76AD1, a cytochrome P450 enzyme that catalyzes oxidation of L-DOPA for the formation of cyclo-DOPA; and DOPA 4,5-dioxygenase (DOD) catalyzing the cleavage of L-DOPA needed for the formation of betalamic acid. Betacyanins normally accumulate as glycosides and may also be acylated. Regarding glucosylation at the 5-O-position, it appears that it is primarily done by cyclo-DOPA 5-O-glucosyltransferase (5GT) prior to the conjugation that forms the betacyanin.

Text mining of the figure suggests these Homo sapiens genes: PIN1
